MIR197 (microRNA 197)
Signalling relations curated in SPIKE. Organism: Homo sapiens.

- Downstream: MIR197 inhibits (-) TUSC2 by mrna stability [Du 2009, PMID 19671678]